A tailoring enzyme of natural product biosynthesis.

Cofactors: SAM, FeS
Auxiliary enzymes: WgkC (RiPP Recognition Element)
Cyclizes the precursor peptide WgkA, forming two C–C bonds between Trp18 and Lys20. This is the first tailoring step in tryglysin A biosynthesis.

Reaction 1: cyclization. Forms two C–C bonds in the precursor peptide WgkA: Trp18-C5 to Lys20-Cα and Trp18-C6 to Lys20-Cδ. The stereochemistry at Lys Cα and Cδ in the product is not known.
  CSCC[C@H](N)C(=O)N[C@@H](CO)C(=O)N1CCC[C@H]1C(=O)N[C@@H](CCCCN)C(=O)N[C@@H](CCCCN)C(=O)N[C@@H](CCC(=O)O)C(=O)N[C@@H](Cc1ccccc1)C(=O)N[C@@H](CC(N)=O)C(=O)N[C@@H](C)C(=O)N1CCC[C@H]1C(=O)N[C@@H](CCCCN)C(=O)N[C@H](C(=O)N[C@H](C(=O)N[C@@H](CCCCN)C(=O)N[C@H](C(=O)N[C@@H](CC(N)=O)C(=O)N[C@@H](CO)C(=O)N[C@@H](Cc1c[nH]c2ccccc12)C(=O)NCC(=O)N[C@@H](CCCCN)C(=O)N[C@@H](Cc1c[nH]cn1)C(=O)O)C(C)C)[C@@H](C)O)[C@@H](C)O => CSCC[C@H](N)C(=O)N[C@@H](CO)C(=O)N1CCC[C@H]1C(=O)N[C@@H](CCCCN)C(=O)N[C@@H](CCCCN)C(=O)N[C@@H](CCC(=O)O)C(=O)N[C@@H](Cc1ccccc1)C(=O)N[C@@H](CC(N)=O)C(=O)N[C@@H](C)C(=O)N1CCC[C@H]1C(=O)N[C@@H](CCCCN)C(=O)N[C@H](C(=O)N[C@H](C(=O)N[C@@H](CCCCN)C(=O)N[C@H](C(=O)N[C@@H](CC(N)=O)C(=O)N[C@@H](CO)C(=O)N[C@H]1Cc2c[nH]c3cc4c(cc23)C(C(=O)N[C@@H](Cc2c[nH]cn2)C(=O)O)(CCC4CN)NC(=O)CNC1=O)C(C)C)[C@@H](C)O)[C@@H](C)O
  reaction SMARTS: [#6:1]-[#16:2]-[#6:3]-[#6:4]-[#6@@:5](-[#6:7](-[#7:9]\[#6@:10](-[#6:13](-[#7:15]1-[#6@:19](\[#6:20](-[#7:22]/[#6@:23](-[#6:29](-[#7:31]\[#6@:32](-[#6:38](-[#7:40]/[#6@:41](-[#6:47](-[#7:49]\[#6@:50](-[#6:58](-[#7:60]\[#6@:61](-[#6:66](-[#7:68]-[#6@:69](-[#6:71](-[#7:73]2-[#6@:77](/[#6:78](-[#7:80]/[#6@:81](-[#6:87](-[#7:89]\[#6@@:90](-[#6@:168](-[#8:170])/[#6:169])-[#6:91](-[#7:93]/[#6@@:94](-[#6@:165](-[#8:167])\[#6:166])-[#6:95](-[#7:97]\[#6@:98](-[#6:104](-[#7:106]/[#6@@:107](-[#6:162](-[#6:164])-[#6:163])-[#6:108](-[#7:110]/[#6@:111](-[#6:116](-[#7:118]\[#6@:119](-[#6:122](-[#7:124]\[#6@:125](-[#6:136](-[#7:138]-[#6:139]-[#6:140](-[#7:142]/[#6@:143](-[#6:149](-[#7:151]/[#6@:152](-[#6:159](-[#8:161])=[#8:160])-[#6:153]-[#6:154]3:[#7:158]:[#6:157]:[#7:156]:[#6:155]:3)=[#8:150])-[#6:144]-[#6:145]-[#6:146]-[#6:147]-[#7:148])=[#8:141])=[#8:137])-[#6:126]-[#6:127]3:[#6:135]4:[#6:130](:[#6:131]:[#6:132]:[#6:133]:[#6:134]:4):[#7:129]:[#6:128]:3)=[#8:123])-[#6:120]-[#8:121])=[#8:117])-[#6:112]-[#6:113](=[#8:115])-[#7:114])=[#8:109])=[#8:105])-[#6:99]-[#6:100]-[#6:101]-[#6:102]-[#7:103])=[#8:96])=[#8:92])=[#8:88])-[#6:82]-[#6:83]-[#6:84]-[#6:85]-[#7:86])=[#8:79])-[#6:76]-[#6:75]-[#6:74]-2)=[#8:72])/[#6:70])=[#8:67])-[#6:62]-[#6:63](=[#8:65])-[#7:64])=[#8:59])-[#6:51]-[#6:52]2:[#6:57]:[#6:56]:[#6:55]:[#6:54]:[#6:53]:2)=[#8:48])-[#6:42]-[#6:43]-[#6:44](-[#8:46])=[#8:45])=[#8:39])-[#6:33]-[#6:34]-[#6:35]-[#6:36]-[#7:37])=[#8:30])-[#6:24]-[#6:25]-[#6:26]-[#6:27]-[#7:28])=[#8:21])-[#6:18]-[#6:17]-[#6:16]-1)=[#8:14])-[#6:11]-[#8:12])=[#8:8])\[#7:6]>>[#6:1]-[#16:2]-[#6:3]-[#6:4]-[#6@@:5](-[#6:7](-[#7:9]\[#6@:10](-[#6:13](-[#7:15]1-[#6@:19](\[#6:20](-[#7:22]/[#6@:23](-[#6:29](-[#7:31]\[#6@:32](-[#6:38](-[#7:40]/[#6@:41](-[#6:47](-[#7:49]\[#6@:50](-[#6:58](-[#7:60]\[#6@:61](-[#6:66](-[#7:68]-[#6@:69](-[#6:71](-[#7:73]2-[#6@:77](/[#6:78](-[#7:80]/[#6@:81](-[#6:87](-[#7:89]\[#6@@:90](-[#6@:168](-[#8:170])/[#6:169])-[#6:91](-[#7:93]/[#6@@:94](-[#6@:165](-[#8:167])\[#6:166])-[#6:95](-[#7:97]\[#6@:98](-[#6:104](-[#7:106]/[#6@@:107](-[#6:162](-[#6:163])-[#6:164])-[#6:108](-[#7:110]/[#6@:111](-[#6:116](-[#7:118]\[#6@:119](-[#6:122](-[#7:124]\[#6@@:125]3-[#6:136](-[#7:138]-[#6:139]-[#6:140](-[#7:142]-[#6]4(-[#6:133]5:[#6:134]:[#6:135]6:[#6:130](:[#6:131]:[#6:132]:5-[#6](-[#6:147]-[#7:148])-[#6:145]-[#6:144]-4):[#7:129]:[#6:128]:[#6:127]:6-[#6:126]-3)-[#6:149](-[#7:151]/[#6@:152](-[#6:159](-[#8:161])=[#8:160])-[#6:153]-[#6:154]3:[#7:158]:[#6:157]:[#7:156]:[#6:155]:3)=[#8:150])=[#8:141])=[#8:137])=[#8:123])-[#6:120]-[#8:121])=[#8:117])-[#6:112]-[#6:113](=[#8:115])-[#7:114])=[#8:109])=[#8:105])-[#6:99]-[#6:100]-[#6:101]-[#6:102]-[#7:103])=[#8:96])=[#8:92])=[#8:88])-[#6:82]-[#6:83]-[#6:84]-[#6:85]-[#7:86])=[#8:79])-[#6:76]-[#6:75]-[#6:74]-2)=[#8:72])/[#6:70])=[#8:67])-[#6:62]-[#6:63](=[#8:65])-[#7:64])=[#8:59])-[#6:51]-[#6:52]2:[#6:57]:[#6:56]:[#6:55]:[#6:54]:[#6:53]:2)=[#8:48])-[#6:42]-[#6:43]-[#6:44](-[#8:46])=[#8:45])=[#8:39])-[#6:33]-[#6:34]-[#6:35]-[#6:36]-[#7:37])=[#8:30])-[#6:24]-[#6:25]-[#6:26]-[#6:27]-[#7:28])=[#8:21])-[#6:18]-[#6:17]-[#6:16]-1)=[#8:14])-[#6:11]-[#8:12])=[#8:8])\[#7:6]
  evidence: Heterologous expression, In vitro assay; doi:10.1021/jacs.8b10266, doi:10.1128/mBio.02688-20

References: doi:10.1021/jacs.8b10266, doi:10.1128/mBio.02688-20

The enzyme is WgkB, Radical SAM enzyme (MITE MITE0000263; uniprot UPI00035C7F30).